L-methionine biosynthesis via de novo pathway in Leptospira biflexa serovar Patoc (strain Patoc 1 / ATCC 23582 / Paris)

Class: Amino-acid biosynthesis

Sub-pathway: O-acetyl-L-homoserine from L-homoserine
Step 1 of 1: Homoserine O-acetyltransferase, gene metXA (LEPBI_I1592), UniProt B0SQZ8, EC 2.3.1.31
  L-homoserine + acetyl-CoA = O-acetyl-L-homoserine + CoA [RHEA:13701]
  Location: Cytoplasm
  Evidence for the pathway: by sequence model
